secologanin and strictosidine biosynthesis (MetaCyc pathway; reactions matched in BKMS-react)

- loganate O-methyltransferase (EC 2.1.1.50): S-adenosyl-L-methionine + loganate = S-adenosyl-L-homocysteine + loganin
   note: irreversible; natural substrates
   ids: KEGG R03554; MetaCyc LOGANATE-O-METHYLTRANSFERASE-RXN; BRENDA BR40557
- strictosidine synthase (EC 4.3.3.2): 3-alpha(S)-strictosidine + H2O = tryptamine + secologanin
   note: natural substrates
   ids: KEGG R03738; MetaCyc STRICTOSIDINE-SYNTHASE-RXN; BRENDA BR48360
- geranyl diphosphate diphosphatase (EC 3.1.7.11); monoterpenyl-diphosphatase (EC 3.1.7.3); alpha-humulene synthase (EC 4.2.3.104) [Arabidopsis thaliana TPS21]: geranyl diphosphate + H2O = geraniol + diphosphate
   note: natural substrates
   ids: KEGG R08396; MetaCyc RXN-17103,RXN-8618; SABIO-RK 12967; BRENDA BR50059
- 7-deoxyloganetic acid glucosyltransferase (EC 2.4.1.323): UDP-alpha-D-glucose + 7-deoxyloganetate = UDP + 7-deoxyloganate
   note: natural substrates
   ids: MetaCyc RXN-9372; BRENDA BR50953
- L-tryptophan decarboxylase (EC 4.1.1.105); aromatic-L-amino-acid decarboxylase (EC 4.1.1.28) [Homo sapiens DDC; Mus musculus Ddc]; phenylalanine decarboxylase (EC 4.1.1.53): L-tryptophan = tryptamine + CO2
   note: natural substrates
   ids: KEGG R00685; MetaCyc AROMATIC-L-AMINO-ACID-DECARBOXYLASE-RXN; SABIO-RK 1065; BRENDA BR52265
- (S)-8-oxocitronellyl enol synthase (EC 1.3.1.122): (S)-8-oxocitronellyl enol + NADP+ = (6E)-8-oxogeranial + NADPH + H+
   note: Iridoids are involved in the biosynthesis of many indole alkaloids. The cyclic hemiacetal is readily hydrolysed to the corresponding dial. |CITS: [23172143]|  Enzymatically active iridoil synthases have been demonstrated to contribute to nepetalactone biosynthesis in |FRAME: TAX-39172|. |FRAME: TAX-39172| derived ISYs produced the same stereoisomeric products as |FRAME: MONOMER-20521|. |CITS: [30531909]|; natural substrates
   ids: MetaCyc RXN-20745; BRENDA BR52966
- (S)-8-oxocitronellyl enol synthase (EC 1.3.1.122): (S)-8-oxocitronellyl enol + NAD+ = (6E)-8-oxogeranial + NADH + H+
   note: Iridoids are involved in the biosynthesis of many indole alkaloids. The cyclic hemiacetal is readily hydrolysed to the corresponding dial. |CITS: [23172143]|  Enzymatically active iridoil synthases have been demonstrated to contribute to nepetalactone biosynthesis in |FRAME: TAX-39172|. |FRAME: TAX-39172| derived ISYs produced the same stereoisomeric products as |FRAME: MONOMER-20521|. |CITS: [30531909]|; natural substrates
   ids: MetaCyc RXN-20745_WOP; BRENDA BR52966_WOP
- (+)-cis,trans-nepetalactol synthase (EC 5.5.1.34): (S)-8-oxocitronellyl enol = (+)-cis,trans-nepetalactol
   note: |FRAME: CPD-15030| is produced either through spontaneous cyclization from |FRAME: CPD-22362|, or additional enzyme catalyzed cyclization to |FRAME: CPD-15030| in |FRAME: TAX-39172| |CITS: [30531909]|; natural substrates
   ids: MetaCyc RXN-20744; BRENDA BR52967
- secologanin synthase (EC 1.14.19.62): loganin + dioxygen + reduced [NADPH-hemoprotein reductase] = secologanin + H2O + oxidized [NADPH-hemoprotein reductase]
   note: natural substrates, generic, protein
   ids: MetaCyc 1.3.3.9-RXN
- no enzyme assigned: iridotrial + dioxygen + reduced [NADPH-hemoprotein reductase] = 7-deoxyloganetate + H2O + oxidized [NADPH-hemoprotein reductase] + H+
   note: natural substrates, generic, protein
   ids: MetaCyc RXN-15237
- no enzyme assigned: (+)-cis,trans-nepetalactol + dioxygen + reduced [NADPH-hemoprotein reductase] = 7-deoxyloganetic alcohol + H2O + oxidized [NADPH-hemoprotein reductase]
   note: natural substrates, generic, protein
   ids: MetaCyc RXN-19644
- 7-deoxyloganate 7-hydroxylase (EC 1.14.14.85): 7-deoxyloganate + dioxygen + reduced [NADPH-hemoprotein reductase] = loganate + H2O + oxidized [NADPH-hemoprotein reductase]
   note: natural substrates, generic, protein
   ids: MetaCyc RXN-4521
- geraniol 8-hydroxylase (EC 1.14.14.83): geraniol + dioxygen + reduced [NADPH-hemoprotein reductase] = (6E)-8-hydroxygeraniol + oxidized [NADPH-hemoprotein reductase] + H2O
   note: natural substrates, generic, protein
   ids: MetaCyc RXN-8197
- no enzyme assigned: 7-deoxyloganetic alcohol + dioxygen + reduced [NADPH-hemoprotein reductase] = iridotrial + H2O + oxidized [NADPH-hemoprotein reductase]
   note: natural substrates, generic, protein
   ids: MetaCyc RXN-9371
- no enzyme assigned; 8-hydroxygeraniol dehydrogenase (EC 1.1.1.324): (6E)-8-hydroxygeraniol + NADP+ = (6E)-8-hydroxygeranial + NADPH + H+
   note: natural substrates
   ids: MetaCyc RXN-9367; SABIO-RK 12976; BRENDA BR50015
- no enzyme assigned; 8-hydroxygeraniol dehydrogenase (EC 1.1.1.324): (6E)-8-hydroxygeraniol + NADP+ = (6E)-8-oxogeraniol + NADPH + H+
   note: natural substrates
   ids: MetaCyc RXN-9368; SABIO-RK 12977; BRENDA BR50016
- no enzyme assigned; 8-hydroxygeraniol dehydrogenase (EC 1.1.1.324): (6E)-8-hydroxygeranial + NADP+ = (6E)-8-oxogeranial + NADPH + H+
   note: natural substrates
   ids: MetaCyc RXN-9369; BRENDA BR50017
- no enzyme assigned; 8-hydroxygeraniol dehydrogenase (EC 1.1.1.324): (6E)-8-oxogeraniol + NADP+ = (6E)-8-oxogeranial + NADPH + H+
   note: natural substrates
   ids: MetaCyc RXN-9370; BRENDA BR50018
Gene names in square brackets are Swiss-Prot proteins with that EC number.